Organism: Methylorubrum extorquens (strain PA1) (Methylobacterium extorquens)

Member: 8-amino-7-oxononanoate synthase, gene Mext_0857, UniProt A9W106, EC 2.3.1.47
  6-carboxyhexanoyl-[ACP] + L-alanine + H(+) = (8S)-8-amino-7-oxononanoate + holo-[ACP] + CO2 [RHEA:42288]
  Cofactors: pyridoxal 5'-phosphate
  Function: Catalyzes the decarboxylative condensation of pimeloyl-[acyl-carrier protein] and L-alanine to produce 8-amino-7-oxononanoate (AON), [acyl-carrier protein], and carbon dioxide.

Sub-pathway: biotin from 7,8-diaminononanoate
Step 2 of 2: Biotin synthase, gene bioB (Mext_4006), UniProt A9W8M8, EC 2.8.1.6
  (4R,5S)-dethiobiotin + (sulfur carrier)-SH + 2 reduced [2Fe-2S]-[ferredoxin] + 2 S-adenosyl-L-methionine = (sulfur carrier)-H + biotin + 2 5'-deoxyadenosine + 2 L-methionine + 2 oxidized [2Fe-2S]-[ferredoxin] [RHEA:22060]
  Cofactors: [4Fe-4S] cluster, [2Fe-2S] cluster
  Evidence for the pathway: by sequence model

Pathway: biotin biosynthesis (cofactor biosynthesis) in Methylorubrum extorquens (strain PA1) (Methylobacterium extorquens).
